Hierarchy: Spliceosome
KEGG BRITE hierarchy ko03041

## Common components
Common spliceosomal components
  Cap binding complex
    K12882 NCBP1, CBP80; nuclear cap-binding protein subunit 1
    K12883 NCBP2, CBP20; nuclear cap-binding protein subunit 2
  hnRNP proteins
    K12741 HNRNPA1_3; heterogeneous nuclear ribonucleoprotein A1/A3
    K12884 HNRNPC; heterogeneous nuclear ribonucleoprotein C1/C2
    K12885 RBMX, HNRNPG; heterogeneous nuclear ribonucleoprotein G
    K12886 HNRNPK; heterogeneous nuclear ribonucleoprotein K
    K12887 HNRNPM; heterogeneous nuclear ribonucleoprotein M
    K12888 HNRNPU; heterogeneous nuclear ribonucleoprotein U
    K12889 PCBP1; poly(rC)-binding protein 1
  SR proteins
    K12890 SRSF1, SFRS1, ASF, SF2; serine/arginine-rich splicing factor 1
    K12891 SRSF2_8, SFRS2A_B; serine/arginine-rich splicing factor 2/8
    K12892 SRSF3, SFRS3; serine/arginine-rich splicing factor 3
    K12893 SRSF4_5_6, SFRS4_5_6; serine/arginine-rich splicing factor 4/5/6
    K12896 SRSF7, SFRS7; serine/arginine-rich splicing factor 7
    K21123 SRSF9, SFRS9; serine/arginine-rich splicing factor 9
    K12900 SRSF10, FUSIP1; serine/arginine-rich splicing factor 10
    K12897 TRA2; transformer-2 protein
  General mRNP proteins
    K13087 BCLAF1; bcl2 associated transcription factor 1
    K13088 ELAVL1, HUR; ELAV-like protein 1
    K13089 ILF2; interleukin enhancer-binding factor 2
    K13090 ILF3; interleukin enhancer-binding factor 3
    K13091 RBM23_39; RNA-binding protein 23/39
    K09276 YBX1, NSEP1; Y-box-binding protein 1
    K13092 ZC3H18; nuclear protein NHN1

## Complex A
U1 snRNP components
  Sm proteins
    K11086 SNRPB, SMB; small nuclear ribonucleoprotein B and B'
    K11087 SNRPD1, SMD1; small nuclear ribonucleoprotein D1
    K11096 SNRPD2, SMD2; small nuclear ribonucleoprotein D2
    K11088 SNRPD3, SMD3; small nuclear ribonucleoprotein D3
    K11097 SNRPE, SME; small nuclear ribonucleoprotein E
    K11098 SNRPF, SMF; small nuclear ribonucleoprotein F
    K11099 SNRPG, SMG; small nuclear ribonucleoprotein G
  U1 snRNP specific factors
    K11093 SNRP70; U1 small nuclear ribonucleoprotein 70kDa
    K11091 SNRPA; U1 small nuclear ribonucleoprotein A
    K11095 SNRPC; U1 small nuclear ribonucleoprotein C
  U1 related factors
    K12823 DDX5, DBP2; ATP-dependent RNA helicase DDX5/DBP2 [EC:5.6.2.7]
    K12821 PRPF40, PRP40; pre-mRNA-processing factor 40
    K12822 RBM25, S164; RNA-binding protein 25
    K12824 TCERG1, CA150; transcription elongation regulator 1
U2 snRNP components
  Sm proteins
    K11086 SNRPB, SMB; small nuclear ribonucleoprotein B and B'
    K11087 SNRPD1, SMD1; small nuclear ribonucleoprotein D1
    K11096 SNRPD2, SMD2; small nuclear ribonucleoprotein D2
    K11088 SNRPD3, SMD3; small nuclear ribonucleoprotein D3
    K11097 SNRPE, SME; small nuclear ribonucleoprotein E
    K11098 SNRPF, SMF; small nuclear ribonucleoprotein F
    K11099 SNRPG, SMG; small nuclear ribonucleoprotein G
  U2 snRNP specific factors
    K11092 SNRPA1; U2 small nuclear ribonucleoprotein A'
    K11094 SNRPB2; U2 small nuclear ribonucleoprotein B''
    K12825 SF3A1, SAP114; splicing factor 3A subunit 1
    K12826 SF3A2, SAP62; splicing factor 3A subunit 2
    K12827 SF3A3, SAP61, PRP9; splicing factor 3A subunit 3
    K12828 SF3B1, SAP155; splicing factor 3B subunit 1
    K12829 SF3B2, SAP145, CUS1; splicing factor 3B subunit 2
    K12830 SF3B3, SAP130, RSE1; splicing factor 3B subunit 3
    K12831 SF3B4, SAP49; splicing factor 3B subunit 4
    K12832 SF3B5, SF3B10; splicing factor 3B subunit 5
    K12833 SF3B14; pre-mRNA branch site protein p14
    K12835 DDX42, SF3B125; ATP-dependent RNA helicase DDX42 [EC:5.6.2.7]
    K12834 PHF5A; PHD finger-like domain-containing protein 5A
  U2 related factors
    K12836 U2AF1; splicing factor U2AF 35 kDa subunit
    K12837 U2AF2; splicing factor U2AF 65 kDa subunit
    K12841 CHERP; calcium homeostasis endoplasmic reticulum protein
    K12820 DHX15, PRP43; pre-mRNA-splicing factor ATP-dependent RNA helicase DHX15/PRP43 [EC:5.6.2.6]
    K12811 DDX46, PRP5; ATP-dependent RNA helicase DDX46/PRP5 [EC:5.6.2.7]
    K12838 PUF60; poly(U)-binding-splicing factor PUF60
    K12840 RBM17, SPF45; splicing factor 45
    K12839 SMNDC1, SPF30; survival of motor neuron-related-splicing factor 30
    K12842 SR140; U2-associated protein SR140
    K19604 RP9, PAP-1; retinitis pigmentosa 9 protein
    K24273 ZRSR; U2 small nuclear ribonucleoprotein auxiliary factor 35 kDa subunit-related protein
Other components
  Complex A specific factors
    K02180 BUB3; cell cycle arrest protein BUB3
    K08818 CDC2L; cell division cycle 2-like [EC:2.7.11.22]
    K13093 HTATSF1; HIV Tat-specific factor 1
    K13094 RBM5_10; RNA-binding protein 5/10
    K13095 SF1; splicing factor 1
    K13096 SF4, SUGP1; splicing factor 4
    K13097 TET1; methylcytosine dioxygenase [EC:1.14.11.80]
    K13098 TLS, FUS; RNA-binding protein FUS
    K24052 RBM20; RNA-binding protein 20

## Complex B
U1 snRNP components
  Sm proteins
    K11086 SNRPB, SMB; small nuclear ribonucleoprotein B and B'
    K11087 SNRPD1, SMD1; small nuclear ribonucleoprotein D1
    K11096 SNRPD2, SMD2; small nuclear ribonucleoprotein D2
    K11088 SNRPD3, SMD3; small nuclear ribonucleoprotein D3
    K11097 SNRPE, SME; small nuclear ribonucleoprotein E
    K11098 SNRPF, SMF; small nuclear ribonucleoprotein F
    K11099 SNRPG, SMG; small nuclear ribonucleoprotein G
  U1 snRNP specific factors
    K11093 SNRP70; U1 small nuclear ribonucleoprotein 70kDa
    K11091 SNRPA; U1 small nuclear ribonucleoprotein A
    K11095 SNRPC; U1 small nuclear ribonucleoprotein C
  U1 related factors
    K12823 DDX5, DBP2; ATP-dependent RNA helicase DDX5/DBP2 [EC:5.6.2.7]
    K12821 PRPF40, PRP40; pre-mRNA-processing factor 40
    K12822 RBM25, S164; RNA-binding protein 25
    K12824 TCERG1, CA150; transcription elongation regulator 1
U2 snRNP components
  Sm proteins
    K11086 SNRPB, SMB; small nuclear ribonucleoprotein B and B'
    K11087 SNRPD1, SMD1; small nuclear ribonucleoprotein D1
    K11096 SNRPD2, SMD2; small nuclear ribonucleoprotein D2
    K11088 SNRPD3, SMD3; small nuclear ribonucleoprotein D3
    K11097 SNRPE, SME; small nuclear ribonucleoprotein E
    K11098 SNRPF, SMF; small nuclear ribonucleoprotein F
    K11099 SNRPG, SMG; small nuclear ribonucleoprotein G
  U2 snRNP specific factors
    K11092 SNRPA1; U2 small nuclear ribonucleoprotein A'
    K11094 SNRPB2; U2 small nuclear ribonucleoprotein B''
    K11092 SNRPA1; U2 small nuclear ribonucleoprotein A'
    K11094 SNRPB2; U2 small nuclear ribonucleoprotein B''
    K12825 SF3A1, SAP114; splicing factor 3A subunit 1
    K12826 SF3A2, SAP62; splicing factor 3A subunit 2
    K12827 SF3A3, SAP61, PRP9; splicing factor 3A subunit 3
    K12828 SF3B1, SAP155; splicing factor 3B subunit 1
    K12829 SF3B2, SAP145, CUS1; splicing factor 3B subunit 2
    K12830 SF3B3, SAP130, RSE1; splicing factor 3B subunit 3
    K12831 SF3B4, SAP49; splicing factor 3B subunit 4
    K12832 SF3B5, SF3B10; splicing factor 3B subunit 5
    K12833 SF3B14; pre-mRNA branch site protein p14
    K12835 DDX42, SF3B125; ATP-dependent RNA helicase DDX42 [EC:5.6.2.7]
    K12834 PHF5A; PHD finger-like domain-containing protein 5A
  U2 related factors
    K12836 U2AF1; splicing factor U2AF 35 kDa subunit
    K12837 U2AF2; splicing factor U2AF 65 kDa subunit
    K12841 CHERP; calcium homeostasis endoplasmic reticulum protein
    K12820 DHX15, PRP43; pre-mRNA-splicing factor ATP-dependent RNA helicase DHX15/PRP43 [EC:5.6.2.6]
    K12811 DDX46, PRP5; ATP-dependent RNA helicase DDX46/PRP5 [EC:5.6.2.7]
    K12838 PUF60; poly(U)-binding-splicing factor PUF60
    K12840 RBM17, SPF45; splicing factor 45
    K12839 SMNDC1, SPF30; survival of motor neuron-related-splicing factor 30
    K12842 SR140; U2-associated protein SR140
    K19604 RP9, PAP-1; retinitis pigmentosa 9 protein
    K24273 ZRSR; U2 small nuclear ribonucleoprotein auxiliary factor 35 kDa subunit-related protein
U4/U6.U5 tri-snRNP components
  Sm proteins
    K11086 SNRPB, SMB; small nuclear ribonucleoprotein B and B'
    K11087 SNRPD1, SMD1; small nuclear ribonucleoprotein D1
    K11096 SNRPD2, SMD2; small nuclear ribonucleoprotein D2
    K11088 SNRPD3, SMD3; small nuclear ribonucleoprotein D3
    K11097 SNRPE, SME; small nuclear ribonucleoprotein E
    K11098 SNRPF, SMF; small nuclear ribonucleoprotein F
    K11099 SNRPG, SMG; small nuclear ribonucleoprotein G
  LSm proteins
    K12621 LSM2; U6 snRNA-associated Sm-like protein LSm2
    K12622 LSM3; U6 snRNA-associated Sm-like protein LSm3
    K12623 LSM4; U6 snRNA-associated Sm-like protein LSm4
    K12624 LSM5; U6 snRNA-associated Sm-like protein LSm5
    K12625 LSM6; U6 snRNA-associated Sm-like protein LSm6
    K12626 LSM7; U6 snRNA-associated Sm-like protein LSm7
    K12627 LSM8; U6 snRNA-associated Sm-like protein LSm8
  U4/U6 snRNP specific factors
    K12843 PRPF3, PRP3; U4/U6 small nuclear ribonucleoprotein PRP3
    K12662 PRPF4, PRP4; U4/U6 small nuclear ribonucleoprotein PRP4
    K09567 PPIH, CYPH; peptidyl-prolyl isomerase H (cyclophilin H) [EC:5.2.1.8]
    K12844 PRPF31; U4/U6 small nuclear ribonucleoprotein PRP31
    K12845 SNU13, NHP2L; U4/U6 small nuclear ribonucleoprotein SNU13
    K22611 SART3, TIP110; spliceosome associated factor 3, U4/U6 recycling protein
    K28739 PRP24; U6 snRNP complex subunit PRP24
  U5 snRNP specific factors
    K12852 EFTUD2; 116 kDa U5 small nuclear ribonucleoprotein component
    K12853 SNU114; 114 kDa U5 small nuclear ribonucleoprotein component
    K12855 PRPF6, PRP6; pre-mRNA-processing factor 6
    K12856 PRPF8, PRP8; pre-mRNA-processing factor 8
    K12857 SNRNP40, PRP8BP; Prp8 binding protein
    K12854 SNRNP200, BRR2; pre-mRNA-splicing helicase BRR2 [EC:5.6.2.6]
    K12858 DDX23, PRP28; ATP-dependent RNA helicase DDX23/PRP28 [EC:5.6.2.7]
    K12859 TXNL4A, DIB1; U5 snRNP protein, DIM1 family
    K13099 CD2BP2, PPP1R59; CD2 antigen cytoplasmic tail-binding protein 2
  U4/U6.U5 tri-snRNP specific factors
    K11984 SART1, HAF, SNU66; U4/U6.U5 tri-snRNP-associated protein 1
    K12847 USP39, SAD1; U4/U6.U5 tri-snRNP-associated protein 2
    K12846 SNRNP27; U4/U6.U5 tri-snRNP-associated protein 3
  U4/U6.U5 tri-snRNP related factors
    K12848 SNU23; U4/U6.U5 tri-snRNP component SNU23
    K12849 PRPF38A; pre-mRNA-splicing factor 38A
    K12850 PRPF38B; pre-mRNA-splicing factor 38B
    K12851 PRP38; pre-mRNA-splicing factor 38
    K13100 CWC22; pre-mRNA-splicing factor CWC22
    K12598 MTR4, SKIV2L2; ATP-dependent RNA helicase DOB1 [EC:5.6.2.6]
    K12813 DHX16; pre-mRNA-splicing factor ATP-dependent RNA helicase DHX16 [EC:5.6.2.6]
    K12814 PRP2; pre-mRNA-splicing factor ATP-dependent RNA helicase-like protein PRP2 [EC:5.6.2.6]
    K13101 GPKOW; G patch domain and KOW motifs-containing protein
    K28512 SPP2; pre-mRNA-splicing factor SPP2
    K04455 HSPB1; heat shock protein beta-1
    K10598 PPIL2, CYC4, CHP60; peptidyl-prolyl cis-trans isomerase-like 2 [EC:5.2.1.8]
    K13104 ZNF830, CCDC16; zinc finger protein 830
    K19604 RP9, PAP-1; retinitis pigmentosa 9 protein
Other components
  Prp19 complex
    K10599 PRPF19, PRP19; pre-mRNA-processing factor 19 [EC:2.3.2.27]
    K12860 CDC5L, CDC5, CEF1; pre-mRNA-splicing factor CDC5/CEF1
    K12861 BCAS2; pre-mRNA-splicing factor SPF27
    K12862 PLRG1, PRL1, PRP46; pleiotropic regulator 1
    K12863 CWC15; protein CWC15
    K12864 CTNNBL1; beta-catenin-like protein 1
    K03283 HSPA1_6_8; heat shock 70kDa protein 1/6/8
    K12865 PQBP1, NPW38; polyglutamine-binding protein 1
    K12866 WBP11, NPWBP; WW domain-binding protein 11
  Prp19-related factors
    K06063 SNW1, SKIIP, SKIP; SNW domain-containing protein 1
    K12867 SYF1, XAB2; pre-mRNA-splicing factor SYF1
    K12868 SYF2; pre-mRNA-splicing factor SYF2
    K12869 CRN, CRNKL1, CLF1, SYF3; crooked neck
    K12874 AQR; intron-binding protein aquarius
    K12873 BUD31, G10; bud site selection protein 31
    K12871 CCDC12; coiled-coil domain-containing protein 12
    K12870 ISY1; pre-mRNA-splicing factor ISY1
    K09564 PPIE; peptidyl-prolyl isomerase E (cyclophilin E) [EC:5.2.1.8]
    K12733 PPIL1; peptidyl-prolyl cis-trans isomerase-like 1 [EC:5.2.1.8]
    K13105 PRCC; proline-rich protein PRCC
    K12872 RBM22, SLT11; pre-mRNA-splicing factor RBM22/SLT11
    K25780 KHDC4, BLOM7; kelch domain-containing protein 4
    K27398 CWC2; pre-mRNA-splicing factor CWC2
  RES complex
    K13106 BUD13, CWC26; pre-mRNA-splicing factor CWC26
    K13107 RBMX2, IST3; RNA-binding motif protein, X-linked 2
    K13108 SNIP1; smad nuclear-interacting protein 1
  Complex B specific factors
    K13109 IK, RED, RER; IK cytokine
    K13110 MFAP1, SPP381; pre-mRNA-splicing factor MFAP1/SPP381
    K13111 SMU1; WD40 repeat-containing protein SMU1
    K13112 THRAP3; thyroid hormone receptor-associated protein 3
    K13113 UBL5, HUB1; ubiquitin-like protein 5

## Complex C
U2 snRNP components
  Sm proteins
    K11086 SNRPB, SMB; small nuclear ribonucleoprotein B and B'
    K11087 SNRPD1, SMD1; small nuclear ribonucleoprotein D1
    K11096 SNRPD2, SMD2; small nuclear ribonucleoprotein D2
    K11088 SNRPD3, SMD3; small nuclear ribonucleoprotein D3
    K11097 SNRPE, SME; small nuclear ribonucleoprotein E
    K11098 SNRPF, SMF; small nuclear ribonucleoprotein F
    K11099 SNRPG, SMG; small nuclear ribonucleoprotein G
  LSm proteins
    K12621 LSM2; U6 snRNA-associated Sm-like protein LSm2
    K12622 LSM3; U6 snRNA-associated Sm-like protein LSm3
  U2 SnRNP specific factors
    K11092 SNRPA1; U2 small nuclear ribonucleoprotein A'
    K11094 SNRPB2; U2 small nuclear ribonucleoprotein B''
    K12825 SF3A1, SAP114; splicing factor 3A subunit 1
    K12826 SF3A2, SAP62; splicing factor 3A subunit 2
    K12827 SF3A3, SAP61, PRP9; splicing factor 3A subunit 3
    K12828 SF3B1, SAP155; splicing factor 3B subunit 1
    K12829 SF3B2, SAP145, CUS1; splicing factor 3B subunit 2
    K12830 SF3B3, SAP130, RSE1; splicing factor 3B subunit 3
    K12831 SF3B4, SAP49; splicing factor 3B subunit 4
    K12832 SF3B5, SF3B10; splicing factor 3B subunit 5
    K12833 SF3B14; pre-mRNA branch site protein p14
    K12835 DDX42, SF3B125; ATP-dependent RNA helicase DDX42 [EC:5.6.2.7]
    K12834 PHF5A; PHD finger-like domain-containing protein 5A
U4/U6.U5 tri-snRNP components
  Sm proteins
    K11086 SNRPB, SMB; small nuclear ribonucleoprotein B and B'
    K11087 SNRPD1, SMD1; small nuclear ribonucleoprotein D1
    K11096 SNRPD2, SMD2; small nuclear ribonucleoprotein D2
    K11088 SNRPD3, SMD3; small nuclear ribonucleoprotein D3
    K11097 SNRPE, SME; small nuclear ribonucleoprotein E
    K11098 SNRPF, SMF; small nuclear ribonucleoprotein F
    K11099 SNRPG, SMG; small nuclear ribonucleoprotein G
  U5 SnRNP specific factors
    K12852 EFTUD2; 116 kDa U5 small nuclear ribonucleoprotein component
    K12853 SNU114; 114 kDa U5 small nuclear ribonucleoprotein component
    K12854 SNRNP200, BRR2; pre-mRNA-splicing helicase BRR2 [EC:5.6.2.6]
    K12855 PRPF6, PRP6; pre-mRNA-processing factor 6
    K12856 PRPF8, PRP8; pre-mRNA-processing factor 8
    K12857 SNRNP40, PRP8BP; Prp8 binding protein
    K12858 DDX23, PRP28; ATP-dependent RNA helicase DDX23/PRP28 [EC:5.6.2.7]
  U4/U6.U5 tri-SnRNP related factors
    K13100 CWC22; pre-mRNA-splicing factor CWC22
    K12598 MTR4, SKIV2L2; ATP-dependent RNA helicase DOB1 [EC:5.6.2.6]
    K12820 DHX15, PRP43; pre-mRNA-splicing factor ATP-dependent RNA helicase DHX15/PRP43 [EC:5.6.2.6]
    K04455 HSPB1; heat shock protein beta-1
    K10598 PPIL2, CYC4, CHP60; peptidyl-prolyl cis-trans isomerase-like 2 [EC:5.2.1.8]
    K13104 ZNF830, CCDC16; zinc finger protein 830
    K13103 TFIP11; tuftelin-interacting protein 11
    K19604 RP9, PAP-1; retinitis pigmentosa 9 protein
Other components
  Prp19-CDC5 complex
    K10599 PRPF19, PRP19; pre-mRNA-processing factor 19 [EC:2.3.2.27]
    K12860 CDC5L, CDC5, CEF1; pre-mRNA-splicing factor CDC5/CEF1
    K12861 BCAS2; pre-mRNA-splicing factor SPF27
    K12864 CTNNBL1; beta-catenin-like protein 1
    K12863 CWC15; protein CWC15
    K12862 PLRG1, PRL1, PRP46; pleiotropic regulator 1
    K03283 HSPA1_6_8; heat shock 70kDa protein 1/6/8
  Prp19-related factors
    K06063 SNW1, SKIIP, SKIP; SNW domain-containing protein 1
    K12867 SYF1, XAB2; pre-mRNA-splicing factor SYF1
    K12868 SYF2; pre-mRNA-splicing factor SYF2
    K12869 CRN, CRNKL1, CLF1, SYF3; crooked neck
    K12874 AQR; intron-binding protein aquarius
    K12873 BUD31, G10; bud site selection protein 31
    K12871 CCDC12; coiled-coil domain-containing protein 12
    K12870 ISY1; pre-mRNA-splicing factor ISY1
    K12733 PPIL1; peptidyl-prolyl cis-trans isomerase-like 1 [EC:5.2.1.8]
    K09564 PPIE; peptidyl-prolyl isomerase E (cyclophilin E) [EC:5.2.1.8]
    K12872 RBM22, SLT11; pre-mRNA-splicing factor RBM22/SLT11
  RES complex
    K13106 BUD13, CWC26; pre-mRNA-splicing factor CWC26
    K13107 RBMX2, IST3; RNA-binding motif protein, X-linked 2
    K13108 SNIP1; smad nuclear-interacting protein 1
  EJC/TREX
    K12875 ACIN1, ACINUS; apoptotic chromatin condensation inducer in the nucleus
    K12812 DDX39B, UAP56, SUB2; ATP-dependent RNA helicase UAP56/SUB2 [EC:5.6.2.7]
    K13025 EIF4A3, FAL1; ATP-dependent RNA helicase [EC:5.6.2.7]
    K25178 CCDC174; coiled-coil domain-containing protein 174
    K12877 MAGOH; protein mago nashi
    K13114 PNN; pinin
    K12876 RBM8A, Y14; RNA-binding protein 8A
    K12878 THOC1; THO complex subunit 1
    K12879 THOC2; THO complex subunit 2
    K12880 THOC3; THO complex subunit 3
    K12881 THOC4, ALYREF; THO complex subunit 4
  Step II factors
    K12816 CDC40, PRP17; pre-mRNA-processing factor 17
    K12817 PRPF18, PRP18; pre-mRNA-splicing factor 18
    K12819 SLU7; pre-mRNA-processing factor SLU7
    K12818 DHX8, PRP22; ATP-dependent RNA helicase DHX8/PRP22 [EC:5.6.2.6]
    K12815 DHX38, PRP16; pre-mRNA-splicing factor ATP-dependent RNA helicase DHX38/PRP16 [EC:5.6.2.6]
    K24594 RSRC1; arginine/serine-rich coiled-coil protein 1
  PPlases
    K12734 PPIL3; peptidyl-prolyl cis-trans isomerase-like 3 [EC:5.2.1.8]
    K12735 PPIL4; peptidyl-prolyl cis-trans isomerase-like 4 [EC:5.2.1.8]
    K09566 PPIG; peptidyl-prolyl isomerase G (cyclophilin G) [EC:5.2.1.8]
    K12736 PPWD1; peptidylprolyl isomerase domain and WD repeat-containing protein 1 [EC:5.2.1.8]
    K12737 SDCCAG10; peptidyl-prolyl cis-trans isomerase SDCCAG10 [EC:5.2.1.8]
  hnRNP proteins
    K12898 HNRNPF_H; heterogeneous nuclear ribonucleoprotein F/H
    K13161 HNRNPR; heterogeneous nuclear ribonucleoprotein R
    K12895 RALY, HNRNPCL2; RNA-binding protein Raly
  Complex C specific factors
    K13115 CCDC130; coiled-coil domain-containing protein 130
    K13116 DDX41, ABS; ATP-dependent RNA helicase DDX41 [EC:5.6.2.7]
    K13117 DHX35; ATP-dependent RNA helicase DDX35 [EC:5.6.2.6]
    K13118 DGCR14; protein DGCR14
    K13119 FAM50, XAP5; protein FAM50
    K13120 FAM32A; protein FAM32A
    K13121 FRA10AC1; protein FRA10AC1
    K13122 FRG1; protein FRG1
    K13123 GPATCH1; G patch domain-containing protein 1
    K13124 MORG1; mitogen-activated protein kinase organizer 1
    K13125 NOSIP; nitric oxide synthase-interacting protein
    K13126 PABPC; polyadenylate-binding protein
    K13127 RNF113A, CWC24; RING finger protein 113A
    K13103 TFIP11; tuftelin-interacting protein 11
    K13128 ZCCHC8; zinc finger CCHC domain-containing protein 8
    K25058 CACTIN; cactin
    K25059 SDE2; replication stress response regulator SDE2
    K26159 PRKRIP1; PRKR-interacting protein 1
    K28609 C9ORF78; splicing factor C9orf78
    K28610 LENG1; leukocyte receptor cluster member 1

## Other splicing related proteins
Proteins involved in snRNP biogenesis
  SMN complex factors
    K13129 SMN; survival motor neuron protein
    K13130 GEMIN2, SIP1; gem associated protein 2
    K13131 DDX20, GEMIN3; ATP-dependent RNA helicase DDX20 [EC:5.6.2.7]
    K13132 GEMIN4; gem associated protein 4
    K13133 GEMIN5; gem associated protein 5
    K13134 GEMIN6, SIP2; gem associated protein 6
    K13135 GEMIN7, SIP3; gem associated protein 7
    K13136 GEMIN8; gem associated protein 8
    K13137 STRAP, UNRIP; serine-threonine kinase receptor-associated protein
  Integrator complex
    K13138 INTS1; integrator complex subunit 1
    K13139 INTS2; integrator complex subunit 2
    K13140 INTS3; integrator complex subunit 3 (SOSS complex subunit A)
    K13141 INTS4; integrator complex subunit 4
    K13142 INTS5; integrator complex subunit 5
    K13143 INTS6, DDX26; integrator complex subunit 6
    K13144 INTS7; integrator complex subunit 7
    K13145 INTS8; integrator complex subunit 8
    K13146 INTS9; integrator complex subunit 9
    K13147 INTS10; integrator complex subunit 10
    K13148 CPSF3L, INTS11; integrator complex subunit 11 [EC:3.1.27.-]
    K13149 INTS12; integrator complex subunit 12
    K28447 INTS13, ASUN; integrator complex subunit 13
    K28448 INTS14, VWA9; integrator complex subunit 14
    K28449 INTS15; integrator complex subunit 15
  Other proteins involved in snRNP biogenesis
    K13150 COIL, CLN80; coilin
    K12839 SMNDC1, SPF30; survival of motor neuron-related-splicing factor 30
    K13151 SNUPN, RNUT1; snurportin-1
    K23093 USB1; U6 snRNA phosphodiesterase [EC:3.1.4.-]
    K28400 THUMPD2; U6 snRNA (guanine-N(2))-methyltransferase THUMPD2 [EC:2.1.1.-]
    K15448 TRM112, TRMT112; multifunctional methyltransferase subunit TRM112
    K05019 CLNS1A; chloride channel, nucleotide-sensitive, 1A
    K14292 TGS1; trimethylguanosine synthase [EC:2.1.1.-]
    K13180 INTS6L, DDX26B; integrator complex subunit 6-like
    K06874 ZPR1; zinc finger protein ZPR1
Minor spliceosome components
  Minor spliceosome specific factors
    K13152 ZMAT5; U11/U12 small nuclear ribonucleoprotein 20 kDa protein
    K13153 SNRNP25; U11/U12 small nuclear ribonucleoprotein 25 kDa protein
    K13154 ZCRB1; U11/U12 small nuclear ribonucleoprotein 31 kDa protein
    K13155 SNRNP35; U11/U12 small nuclear ribonucleoprotein 35 kDa protein
    K13156 SNRNP48; U11/U12 small nuclear ribonucleoprotein 48 kDa protein
    K13157 RNPC3; U11/U12 small nuclear ribonucleoprotein 65 kDa protein
  Minor spliceosome associated proteins
    K24824 RBM48; RNA-binding protein 48
    K24825 ARMC7; armadillo repeat-containing protein 7
    K24826 CRIPT; cysteine-rich PDZ-binding protein
    K24827 SCNM1; sodium channel modifier 1
    K10598 PPIL2, CYC4, CHP60; peptidyl-prolyl cis-trans isomerase-like 2 [EC:5.2.1.8]
    K26160 CENATAC; centrosomal AT-AC splicing factor
Spliceosome associated proteins (SAPs)
  hnRNP proteins
    K12894 HNRNPA0; heterogeneous nuclear ribonucleoprotein A0
    K13158 HNRNPA2B1; heterogeneous nuclear ribonucleoprotein A2/B1
    K13044 HNRNPABD; heterogeneous nuclear ribonucleoprotein A/B/D
    K13159 HNRNPL; heterogeneous nuclear ribonucleoprotein L
    K13160 SYNCRIP, HNRNPQ; heterogeneous nuclear ribonucleoprotein Q
    K15047 HNRNPUL1, E1BAP5; heterogeneous nuclear ribonucleoprotein U-like protein 1
    K28611 HNRNPUL2; heterogeneous nuclear ribonucleoprotein U-like protein 2
    K13162 PCBP2; poly(rC)-binding protein 2
    K13163 MSL1; male-specific lethal 1
    K13164 MSL2; male-specific lethal 2
    K03102 SQD; squid
  SR proteins
    K12899 SRSF11, SFRS11; serine/arginine-rich splicing factor 11
    K13165 SREK1, SFRS12; splicing regulatory glutamine/lysine-rich protein 1
    K13166 SUGP2, SFRS14; SURP and G-patch domain-containing protein 2
    K13167 SCAF4, SFRS15; SR-related and CTD-associated factor 4
    K13168 CLASRP, SFRS16; CLK4-associating serine/arginine rich protein
    K13169 AKAP17, SFRS17; A-kinase anchor protein 17
    K13170 PNISR, SFRS18; arginine/serine-rich protein PNISR
    K25101 SRSF12; serine/arginine-rich splicing factor 12
    K28949 ARL6IP4; ADP-ribosylation factor-like protein 6-interacting protein 4
  SR-related proteins
    K13171 SRRM1, SRM160; serine/arginine repetitive matrix protein 1
    K13172 SRRM2, SRM300; serine/arginine repetitive matrix protein 2
    K13173 ARGLU1; arginine and glutamate-rich protein 1
    K23718 SON; protein SON
    K25057 PSIP1, LEDGF; PC4 and SFRS1-interacting protein
    K25781 ILDR1; immunoglobulin-like domain-containing receptor 1
    K25782 ILDR2; immunoglobulin-like domain-containing receptor 2
    K26076 ZRANB2; zinc finger Ran-binding domain-containing protein 2
  TREX complex
    K12878 THOC1; THO complex subunit 1
    K12879 THOC2; THO complex subunit 2
    K12880 THOC3; THO complex subunit 3
    K12881 THOC4, ALYREF; THO complex subunit 4
    K13174 THOC5; THO complex subunit 5
    K13175 THOC6; THO complex subunit 6
    K13176 THOC7; THO complex subunit 7
    K12812 DDX39B, UAP56, SUB2; ATP-dependent RNA helicase UAP56/SUB2 [EC:5.6.2.7]
  RNA helicase-like proteins
    K13177 DDX1; ATP-dependent RNA helicase DDX1 [EC:5.6.2.7]
    K11594 DDX3X, bel; ATP-dependent RNA helicase DDX3X [EC:5.6.2.7]
    K17642 DDX3Y; ATP-dependent RNA helicase DDX3Y [EC:5.6.2.7]
    K13178 DDX17; ATP-dependent RNA helicase DDX17 [EC:5.6.2.7]
    K13179 DDX18, HAS1; ATP-dependent RNA helicase DDX18/HAS1 [EC:5.6.2.7]
    K13181 DDX27, DRS1; ATP-dependent RNA helicase DDX27 [EC:5.6.2.7]
    K13182 DDX39; ATP-dependent RNA helicase DDX39 [EC:5.6.2.7]
    K17043 DDX43; ATP-dependent RNA helicase DDX43 [EC:5.6.2.7]
    K13183 DDX50; ATP-dependent RNA helicase DDX50 [EC:5.6.2.7]
    K13184 DHX9; ATP-dependent RNA/DNA helicase DHX9 [EC:5.6.2.6 5.6.2.4]
    K13185 DHX30; ATP-dependent RNA helicase DHX30 [EC:5.6.2.6]
    K18994 DHX32; pre-mRNA-splicing factor ATP-dependent RNA helicase DHX32 [EC:5.6.2.6]
    K20099 YTHDC2; ATP-dependent RNA helicase YTHDC2 [EC:5.6.2.6]
    K26077 ISE2, EMB25; ATP-dependent RNA helicase ISE2 [EC:5.6.2.6]
    K14433 DQX1; ATP-dependent helicase [EC:5.6.2.-]
    K29206 RH3; DEAD-box ATP-dependent RNA helicase 3, chloroplastic [EC:5.6.2.7]
    K29239 RH9_53; DEAD-box ATP-dependent RNA helicase 9/53, mitochondrial [EC:5.6.2.7]
  RNA binding proteins (RBPs)
    K13186 RBM3; RNA-binding protein 3
    K13187 RBM4; RNA-binding protein 4
    K13188 RBM7; RNA-binding protein 7
    K25005 RBM11; splicing regulator RBM11
    K24526 RBM12; RNA-binding protein 12
    K13189 RBM14; RNA-binding protein 14
    K13190 RBM15; RNA-binding protein 15
    K13191 RBM16, SCAF8; RNA-binding protein 16
    K24527 RBM18; RNA-binding protein 18
    K25006 RBM24_38; RNA-binding protein 24/38
    K13192 RBM26; RNA-binding protein 26
    K13193 RBM27; RNA-binding protein 27
    K28612 RBMXL; RNA binding motif protein, X-linked-like
    K25090 RBMY1; RNA-binding motif protein, Y chromosome, family 1
    K25091 RBPMS; RNA-binding protein with multiple splicing
    K12968 ADAR, ADAR1; double-stranded RNA-specific adenosine deaminase [EC:3.5.4.37]
    K13194 ADARB; double stranded RNA-specific editase B [EC:3.5.-.-]
    K11586 CBX3, HP1G; chromobox protein 3
    K13195 CIRBP; cold-inducible RNA-binding protein
    K06099 CSDA, ZONAB; cold shock domain protein A
    K13196 DPF2, REQ; zinc finger protein ubi-d4
    K17391 IGF2BP1; insulin-like growth factor 2 mRNA-binding protein 1
    K13197 IGF2BP3; insulin-like growth factor 2 mRNA-binding protein 3
    K13198 KHDRBS1; KH domain-containing, RNA-binding, signal transduction-associated protein 1
    K17843 KHDRBS2, SLM1; KH domain-containing, RNA-binding, signal transduction-associated protein 2
    K14942 KHDRBS3, SLM2; KH domain-containing, RNA-binding, signal transduction-associated protein 3
    K14943 MBNL; muscleblind
    K14944 NOVA; RNA-binding protein Nova
    K14945 QKI; protein quaking
    K14946 RBFOX, FOX; RNA binding protein fox-1
    K13199 SERBP1; plasminogen activator inhibitor 1 RNA-binding protein
    K13200 STRBP; spermatid perinuclear RNA-binding protein
    K13201 TIA1, TIAL1; nucleolysin TIA-1/TIAR
    K13202 TOE1; target of EGR1 protein 1
    K13203 ZFR; zinc finger RNA-binding protein
    K13204 ZNF326; zinc finger protein 326
    K20100 YTHDC1; YTH domain-containing protein 1
    K25931 NKAP; NF-kappa-B-activating protein
  Other SAPs
    K13205 AAR2, C20orf4; A1 cistron-splicing factor AAR2
    K13206 CCDC55; coiled-coil domain-containing protein 55
    K23561 CLK1_4; dual specificity protein kinase CLK1/4 [EC:2.7.12.1]
    K08823 CLK2_3; dual specificity protein kinase CLK2/3 [EC:2.7.12.1]
    K13207 CUGBP, BRUNOL, CELF; CUG-BP- and ETR3-like factor
    K02177 BRU; bruno
    K09526 DNAJC6; DnaJ homolog subfamily C member 6
    K09528 DNAJC8; DnaJ homolog subfamily C member 8
    K09533 DNAJC13; DnaJ homolog subfamily C member 13
    K13208 ELAVL2_3_4; ELAV like protein 2/3/4
    K14947 ESRP1_2; epithelial splicing regulatory protein 1/2
    K13209 EWSR1; RNA-binding protein EWS
    K13210 FUBP; far upstream element-binding protein
    K13211 GCFC; GC-rich sequence DNA-binding factor
    K13212 LUC7L; RNA-binding protein Luc7-like
    K13213 MATR3; matrin 3
    K13214 NONO, NRB54; non-POU domain-containing octamer-binding protein
    K24993 PSPC1; paraspeckle component 1
    K13219 SFPQ, PSF; splicing factor, proline- and glutamine-rich
    K13215 NRIP2; nuclear receptor-interacting protein 2
    K06269 PPP1C; serine/threonine-protein phosphatase PP1 catalytic subunit [EC:3.1.3.16]
    K13216 PPP1R8, NIPP1; nuclear inhibitor of protein phosphatase 1 [EC:3.1.4.-]
    K02516 PRMT5, HSL7; type II protein arginine methyltransferase [EC:2.1.1.320]
    K08827 PRPF4B; serine/threonine-protein kinase PRP4 [EC:2.7.11.1]
    K13217 PRPF39, PRP39; pre-mRNA-processing factor 39
    K24999 RAVER1; ribonucleoprotein PTB-binding 1
    K13218 PTBP1, PTB; polypyrimidine tract-binding protein 1
    K14948 PTBP2, NPTB; polypyrimidine tract-binding protein 2
    K17844 PTBP3, ROD1; polypyrimidine tract-binding protein 3
    K15409 SRPK1; serine/threonine-protein kinase SRPK1 [EC:2.7.11.1]
    K08831 SRPK2; serine/threonine-protein kinase SRPK2 [EC:2.7.11.1]
    K10884 XRCC6, KU70, G22P1; ATP-dependent DNA helicase 2 subunit 1
    K13220 WBP4, FBP21; WW domain-binding protein 4
    K13221 WDR77, MEP50; methylosome protein 50
    K23966 CCNL; cyclin L
    K18328 DBR1; lariat debranching enzyme [EC:3.1.-.-]
    K24939 CWF19L1, DRN1; CWF19-like protein 1
    K24940 CWF19L2; CWF19-like protein 2
    K25092 SAFB; scaffold attachment factor B
    K28154 ARVCF; splicing regulator ARVCF
    K28450 CWC25; pre-mRNA-splicing factor CWC25
    K28527 YJU2; splicing factor YJU2
    K27707 CRS1; chloroplastic group IIA intron splicing facilitator CRS1, chloroplastic
    K27711 CRS2; chloroplastic group IIB intron splicing facilitator CRS2, chloroplastic
    K27708 CFM; CRM-domain containing factor CFM, chloroplastic
    K27709 CAF1; CRS2-associated factor 1, chloroplastic
    K27710 CAF2; CRS2-associated factor 2, chloroplastic
    K27936 OTP51; pentatricopeptide repeat-containing protein, chloroplastic

## Splicing related RNAs
K14276 U1snRNA; U1 spliceosomal RNA
K14277 U2snRNA; U2 spliceosomal RNA
K14278 U4snRNA; U4 spliceosomal RNA
K14279 U5snRNA; U5 spliceosomal RNA
K14280 U6snRNA; U6 spliceosomal RNA
K28308 RNU7; U7 small nuclear RNA
K28309 RNU11; U11 small nuclear RNA
K28310 RNU12; U12 small nuclear RNA
K26388 RNU4ATAC; U4atac small nuclear RNA
K26387 RNU6ATAC; U6atac small nuclear RNA
K27200 SNORD7; small nucleolar RNA SNORD7
K27201 SNORD8_9; small nucleolar RNA SNORD8/9
K27206 SNORD10; small nucleolar RNA SNORD10
K26386 SNORD115; small nucleolar RNA SNORD115
K27152 SCARNA1, ACA35; small Cajal body-specific RNA 1
K27161 SCARNA2; small Cajal body-specific RNA 2
K28401 SCARNA3; small Cajal body-specific RNA 3
K27153 SCARNA4, ACA26; small Cajal body-specific RNA 4
K27154 SCARNA6, SCARNA5; small Cajal body-specific RNA 6
K27166 SCARNA7, U90; small Cajal body-specific RNA 7
K27167 SCARNA8, U92; small Cajal body-specific RNA 8
K27168 SCARNA9; small Cajal body-specific RNA 9
K27155 SCARNA10, U85; small Cajal body-specific RNA 10
K27156 SCARNA11, ACA57; small Cajal body-specific RNA 11
K27157 SCARNA12, U89; small Cajal body-specific RNA 12
K27169 SCARNA13, U93; small Cajal body-specific RNA 13
K27170 SCARNA14, U100; small Cajal body-specific RNA 14
K27158 SCARNA15, ACA45; small Cajal body-specific RNA 15
K27159 SCARNA16, ACA47; small Cajal body-specific RNA 16
K27171 SCARNA17, U91; small Cajal body-specific RNA 17
K27172 SCARNA18, U109; small Cajal body-specific RNA 18
K28311 SCARNA20, ACA66; small Cajal body-specific RNA 20
K28312 SCARNA21, ACA68; small Cajal body-specific RNA 21
K28313 SCARNA23, SCARNA22; small Cajal body-specific RNA 23
K27160 SCARNA24, SCARNA23; small Cajal body-specific RNA 24
K28451 SCARNA28, ZL1; small Cajal body-specific RNA 28
